One subsystem of Curated model of A. baumannii ATCC 19606 (BioModels MODEL2406250008), a genome-scale metabolic model of Acinetobacter baumannii ATCC 19606 = CIP 70.34 = JCM 6841: 1 reaction and 2 genes.

reaction | equation | compartment | EC | gene rule | PMID
(S)-3-hydroxy-3-methylglutaryl-CoA acetoacetate-lyase (acetyl-CoA-forming) | (S)-3-Hydroxy-3-methylglutaryl-CoA -> Acetyl-CoA + Acetoacetate | cytoplasm | 4.1.3.4 | PROKKA_03740 or PROKKA_03691 | -

Subsystem: Synthesis and degradation of ketone bodies; rn00280 Valine, leucine and isoleucine degradation; rn00650 Butanoate metabolism; rn01100 Metabolic pathways